Biogenesis of Drosophila small regulatory RNAs
Regulatory RNAs in the light of Drosophila genomics. Antonio Marco. Brief Funct Genomics. 2012 Sep;11(5):356-365. PMC4007103, F2

Biogenesis of Drosophila small regulatory RNAs. miRNA: primary microRNAs (pri-miRNA) are transcribed from the genome and processed by DROSHA/PASHA into precursor hairpins (pre-miRNA). Some miRNAs (mirtrons) are spliced from introns by the spliceosome machinery bypassing the action of DROSHA/PASHA. pre-miRNAs are processed in the cytoplasm by DCR-1/LOQS producing double-stranded miRNAs (ds-miRNA), from which one of the arms in sorted and loaded into AGO1 or AGO2 inducing either translational repression or RNA interference, respectively. endo-siRNA: long endogenous double-stranded RNAs (endo-dsRNA) are encoded in transposon-rich genomic locations, and they are processed by DCR-2/R2D2 into double stranded siRNA. Exogenous dsRNAs follow the same path as endo-siRNAs. Other siRNAs are produced from the processing of genome encoded long hairpins (hpRNA) by DCR-2/LOQS. siRNAs trigger the RNA interference response in association with AGO2. Somatic piRNA: Long piRNA clusters are transcribed into precursors (pre-piRNA), which are cleaved by PIWI generating small piRNAs. PIWI/piRNA complexes mediate the silencing of RNA transposons in the nucleus. Germline piRNA: AGO3/AUB mediate the cleavage of genomic encoded piRNAs and RNA transposons in the cytoplasm in a feed-back loop called the ping-pong mechanism. PIWI is required in this pathway, but its role has not been clarified so far.

Candidate Homo sapiens genes, from OCR of the figure and alias matching: DROSHA, AGO1, AGO2, AGO3
